Target: Endoplasmic reticulum aminopeptidase 2
Class: enzyme
Family: M1: Aminopeptidase N
Genes: human ERAP2

Ligands:
compound 17 [PMID: 23916253] (inhibitor, inhibition; pIC50 5.1; human; PMID 23916253)
compound 2g [PMID: 27390066] (inhibitor, inhibition, non-selective; pKi 6.8; human; PMID 27390066)
compound 3v [PMID: 27390066] (inhibitor, inhibition, selective; pKi 6.2; human; PMID 27390066)